Industrial Waste
Artiodactyla, Comparative Toxicogenomics Database, MeSH D007220

Effects on cell and tissue processes:
- Industrial Waste affects inorganic ion homeostasis, in Bone and Bones (PMID 21550099)
